L-tryptophan biosynthesis in Bacteroides thetaiotaomicron (strain ATCC 29148 / DSM 2079 / JCM 5827 / CCUG 10774 / NCTC 10582 / VPI-5482 / E50)

Class: Amino-acid biosynthesis

Sub-pathway: L-tryptophan from chorismate
Step 2 of 5: Anthranilate phosphoribosyltransferase, gene trpD (BT_0530), UniProt Q8AAD5, EC 2.4.2.18
  N-(5-phospho-beta-D-ribosyl)anthranilate + diphosphate = 5-phospho-alpha-D-ribose 1-diphosphate + anthranilate [RHEA:11768]
  Cofactors: Mg(2+)
  Evidence for the pathway: by sequence model
Step 4 of 5: Indole-3-glycerol phosphate synthase, gene trpC (BT_0529), UniProt Q8AAD6, EC 4.1.1.48
  1-(2-carboxyphenylamino)-1-deoxy-D-ribulose 5-phosphate + H(+) = (1S,2R)-1-C-(indol-3-yl)glycerol 3-phosphate + CO2 + H2O [RHEA:23476]
  Evidence for the pathway: by sequence model
Step 5 of 5: Tryptophan synthase alpha chain, gene trpA (BT_0527), UniProt Q8AAD8, EC 4.2.1.20
  (1S,2R)-1-C-(indol-3-yl)glycerol 3-phosphate + L-serine = D-glyceraldehyde 3-phosphate + L-tryptophan + H2O [RHEA:10532]
  Function: The alpha subunit is responsible for the aldol cleavage of indoleglycerol phosphate to indole and glyceraldehyde 3-phosphate.
  Evidence for the pathway: by sequence model
Step 5 of 5: Tryptophan synthase beta chain, gene trpB (BT_0533), UniProt Q8AAD2, EC 4.2.1.20
  (1S,2R)-1-C-(indol-3-yl)glycerol 3-phosphate + L-serine = D-glyceraldehyde 3-phosphate + L-tryptophan + H2O [RHEA:10532]
  Cofactors: pyridoxal 5'-phosphate
  Function: The beta subunit is responsible for the synthesis of L-tryptophan from indole and L-serine.
  Evidence for the pathway: by sequence model
